Relations of Homo sapiens MTA1 in PhosphoSitePlus, through Pathway Commons

MTA1 has its phosphorylation controlled by CDK2 [PMID 18669648, 18691976, 18847512, 19413330, 19415658, 19664995 and 22 more].